# CYP5A1
Class: enzyme
Family: CYP5, CYP7 and CYP8 families; Prostaglandin synthases
Genes: human TBXAS1; mouse Tbxas1; rat Tbxas1

Ligands:
1. Approved drug: ozagrel (inhibitor, inhibition; pIC50 8.2; human; PMID 8759636)
2. Approved drug: ozagrel (inhibitor, inhibition, selective; pIC50 8.4; human; PMID 3093741, 1826620, 19783866)
3. camonagrel (inhibitor, inhibition; human; PMID 7778318)
4. compound 10a [PMID: 1447738] (inhibitor, inhibition; pIC50 8.7; human; PMID 1447738)
5. compound 7p [PMID: 7861416] (inhibitor, inhibition; pIC50 5.0; human; PMID 7861416)
6. dazoxiben (inhibitor, inhibition; pIC50 8.5; human; PMID 6795753)
7. furegrelate sodium (inhibitor, inhibition; pIC50 7.8; human; PMID 6316421)
8. picotamide (inhibitor, inhibition; pIC50 3.8; human; PMID 2552606)